MNXR206867: reaction in the MetaNetX namespace

Reaction: diglyceride (MNXM1560580) + Sm (D18:1/14:0), Sphingomyelin (MNXM1560746) = N-acylsphingosine (MNXM1563937) + Phosphatidylcholine (MNXM1564056)
Not balanced or not checked.

The same reaction in each source database:
- VMH SMS1: Phosphatidylcholine + N-acylsphingosine => diglyceride + Sm (D18:1/14:0), Sphingomyelin
